Text mining of the figure suggests these Homo sapiens genes: CBL, GRB2, NPM1, CAV1, MRAS, GAB1, SHOC2, ERBIN, IQGAP1, ZAP70, FRK, LPA, PEA15, RASGRP1, FHL1, SPRED1
Text mining of the figure suggests these Mus musculus genes: Cbl, Grb2, ras, Npm1, Cav1, Mras, Gab1, Shoc2, Erbin, Iqgap1, Zap70, Frk, pma, Rasgrp1, Fhl1, Spred1, Braf

Caption: Accessory proteins are involved in every step of the RTK-RAS-MAPK pathway and increase the connectivity between signalling components. Adaptor proteins and docking proteins interact with phosphorylated receptors, in contrast to anchoring proteins, which are directly associated with the membrane (a). Recruiter translocate binding partner towards the site of action, e.g., a GTPase activating protein to activated RAS at the plasma membrane (b). Scaffold proteins that induce nanoclustering, increase the local concentration of their binding partner in lipid rafts (c). RAS scaffold proteins bind RAS and other components of the RTK-RAS-MAPK pathway (d), whereas ERK binder (e), MEK/ERK binder (f) and RAF/MEK/ERK binder (g) can connect one, two, or all three members of the MAPKs, bringing them close together, regulate their activity and determine their localisation. See text for more details.
Paper: Accessory proteins of the RAS-MAPK pathway: moving from the side line to the front line. Silke Pudewell, et al. Commun Biol. 2021;4:696. PMC8187363, F2
Pathway figure: Involvement of RTK-RAS-MAPK accessory proteins in signal transduction
